Organism: Homo sapiens

Regulation collected from pathway and interaction resources:
Signalling regulators without a cited paper, each activates [this complex]: FEN1+PCNA [KEGG-MEDICUS]

Intercellular roles and location: intracellular

Target: LIG1+PCNA
Identifier: complex of P12004_P18858